Pathway figure: Genome Erosion in a Nitrogen-Fixing Vertically Transmitted Endosymbiotic Multicellular Cyanobacterium
Paper: Genome Erosion in a Nitrogen-Fixing Vertically Transmitted Endosymbiotic Multicellular Cyanobacterium. Liang Ran, et al. PLoS One. 2010;5(7):e11486. PMC2900214, F6
Text mining of the figure suggests these Homo sapiens genes: MFAP1, SSB, PRKACG, PRKAR1B, H6PD, PRKACB, PRKAR1A, GALK1, PHKA2, RBKS, PRKAR2B, GALT, WDTC1, PTS, SDHA, PRKACA, PRKAR2A

Caption: The left cell represents a vegetative cell while the right a nitrogen-fixing heterocyst. Red color indicates pseudogenes lacking a functional counterpart in the NoAz genome. Orange indicates pseudogenes where a functional counterpart is present elsewhere in the genome. Fully functional gene(s) are illustrated (blue) only if their function is linked to other processes in the figure. The localization of pathways in vegetative cells or heterocysts is representative only for nitrogen fixation (heterocysts) and PSII activity (vegetative cells). Note that only a minor part of the nitrogen fixed in heterocysts is incorporated using the GS-GOGAT pathway and used for synthesis of amino acids, while most is exported to the plant as NH3. Sugar is provided by the plant in an as yet unknown form; putatively imported via the sugar phosphotransferase system (PTS). Function has been lost in the glycolytic pathway as the pfkA gene, encoding 6-phosphofructokinase, is a pseudogene and sugar metabolism in the Azolla cyanobiont probably proceeds via the Oxidative Pentose Phosphate Pathway (OPPP). Extensive loss of function is evident among genes involved in uptake and transport of nutrients and NoAz has lost the capacity to both import and metabolise alternative nitrogen sources. shows detailed information on genes indicated in the figure and their closest homologs in other filamentous heterocystous cyanobacteria.
